Pathway: selenocysteinyl-tRNA(Sec) biosynthesis
Organism: Thermoanaerobacter pseudethanolicus (strain ATCC 33223 / 39E) (Clostridium thermohydrosulfuricum)

Class: Aminoacyl-tRNA biosynthesis

Sub-pathway: L-seryl-tRNA(Sec) from L-serine and tRNA(Sec)
Step 1 of 1: Serine--tRNA ligase, gene serS (Teth39_0029), UniProt B0KAI8, EC 6.1.1.11
  tRNA(Ser) + L-serine + ATP = L-seryl-tRNA(Ser) + AMP + diphosphate + H(+) [RHEA:12292]
  tRNA(Sec) + L-serine + ATP = L-seryl-tRNA(Sec) + AMP + diphosphate + H(+) [RHEA:42580]
  Location: Cytoplasm
  Function: Catalyzes the attachment of serine to tRNA(Ser). Is also able to aminoacylate tRNA(Sec) with serine, to form the misacylated tRNA L-seryl-tRNA(Sec), which will be further converted into selenocysteinyl-tRNA(Sec).
  Evidence for the pathway: by sequence model
